# MRE-269
Type: synthetic organic

Targets:
- EP2 receptor [PTGER2] (agonist; pKi 5.2; human; PMID 17545310)
- EP4 receptor [PTGER4] (agonist; pKi 5.3; human; PMID 17545310)
- IP receptor [Ptgir] (agonist, full agonist, selective; pKi 6.7; rat; PMID 17545310)
- IP receptor [PTGIR] (agonist, full agonist, selective; pKi 7.7; human; PMID 17545310, 23850788)